CHST1 (Homo sapiens): relations recorded in Recon X
Pathway Commons derived these pairs by rule from the database's reactions. Any PMIDs belong to those reactions, and may not test the pair.

CHST1 catalyses a step that follows the step catalysed by B4GALT1 [PMID 1903938, 3094506, 3144273, 8991509, 9405390, 9405439 and 5 more]; B4GALT5 [PMID 1903938, 3094506, 3144273, 8991509, 9405390, 9405439 and 5 more]; SLC35B2 [PMID 8619989, 8991509, 9405439, 9714738, 12403612, 12716889 and 1 more].
CHST1 controls consumption of 3'-phosphonato-5'-adenylyl sulfate(4-) [PMID 8991509, 9405439, 9639683, 9714738, 10049591, 12403612].
CHST1 controls production of adenosine 3',5'-bismonophosphate(4-) [PMID 8991509, 9405439, 9639683, 9714738, 10049591, 12403612].